FOLATE METABOLISM in Cricetulus griseus
Subsystem of iCHOv1, a genome-scale metabolic model of Cricetulus griseus. It holds 59 reactions and 11 genes.

- 5-Formiminotetrahydrofolate + 2 H+ -> 5,10-Methenyltetrahydrofolate + Ammonium in the cytosol. Formimidoyltransferase cyclodeaminase reversible (EC 4.3.1.4), encoded by Ftcd.
- H2O + 5,10-Methenyltetrahydrofolate <-> 10-Formyltetrahydrofolate + H+ in the cytosol. Methenyltetrahydrofolate cyclohydrolase (EC 3.5.4.9, 1.5.1.15), encoded by Mthfd1.
- 10-Formyltetrahydrofolate + H2O + Nicotinamide adenine dinucleotide phosphate -> CO2 + H+ + Nicotinamide adenine dinucleotide phosphate - reduced + 5,6,7,8-Tetrahydrofolate in the cytosol. 10-formyltetrahydrofolate:NADP+ oxidoreductase (EC 1.5.1.6), encoded by Aldh1l1.
- 7,8-Dihydrofolate + H+ + Nicotinamide adenine dinucleotide phosphate - reduced <-> Nicotinamide adenine dinucleotide phosphate + 5,6,7,8-Tetrahydrofolate in the cytosol. Dihydrofolate reductase (EC 1.5.1.3), encoded by Dhfr.
- ATP + Formate + 5,6,7,8-Tetrahydrofolate -> 10-Formyltetrahydrofolate + ADP + Phosphate in the cytosol. Formate-tetrahydrofolate ligase (EC 6.3.4.3), encoded by Mthfd1.
- 10-Formyltetrahydrofolate + 4 ATP + 4 L-Glutamate -> 10-formyltetrahydrofolate-[Glu](5) + 4 ADP + 4 H+ + 4 Phosphate in the cytosol. Folylpolyglutamate synthetase (10fthf), encoded by Fpgs.
- 10-formyltetrahydrofolate-[Glu](5) + ATP + L-Glutamate -> 10-formyltetrahydrofolate-[Glu](6) + ADP + H+ + Phosphate in the cytosol. Folylpolyglutamate synthetase (10fthf), encoded by Fpgs.
- 10-formyltetrahydrofolate-[Glu](6) + ATP + L-Glutamate -> 10-formyltetrahydrofolate-[Glu](7) + ADP + H+ + Phosphate in the cytosol. Folylpolyglutamate synthetase (10fthf), encoded by Fpgs.
- 4 ATP + 4 L-Glutamate + 5,6,7,8-Tetrahydrofolate -> Pentaglutamyl folate (THF) + 4 ADP + 4 H+ + 4 Phosphate in the cytosol. Folylpolyglutamate synthetase, encoded by Fpgs.
- Pentaglutamyl folate (THF) + ATP + L-Glutamate -> Hexaglutamyl folate (THF) + ADP + H+ + Phosphate in the cytosol. Folylpolyglutamate synthetase, encoded by Fpgs.
- Hexaglutamyl folate (THF) + ATP + L-Glutamate -> Heptaglutamyl folate (THF) + ADP + H+ + Phosphate in the cytosol. Folylpolyglutamate synthetase, encoded by Fpgs.
- 6 ATP + 6 L-Glutamate + 6 H2O + 5,6,7,8-Tetrahydrofolate -> THF-hexaglutamate + 6 ADP + 6 Phosphate in the cytosol. Folylpolyglutamyl synthetase EC:6.3.2.17, no gene assigned.
- THF-hexaglutamate -> 6 L-Glutamate + 5,6,7,8-Tetrahydrofolate in the cytosol. Gamma-glutamyl hydrolase EC:3.4.19.9, no gene assigned.
- 4 ATP + 7,8-Dihydrofolate + 4 L-Glutamate -> Pentaglutamyl folate (DHF) + 4 ADP + 4 H+ + 4 Phosphate in the cytosol. Folylpolyglutamate synthetase (DHF), encoded by Fpgs.
- Pentaglutamyl folate (DHF) + ATP + L-Glutamate -> Haxglutamyl folate (DHF) + ADP + H+ + Phosphate in the cytosol. Folylpolyglutamate  synthetase (DHF), encoded by Fpgs.
- Haxglutamyl folate (DHF) + ATP + L-Glutamate -> Heptaglutamyl folate (DHF) + ADP + H+ + Phosphate in the cytosol. Folylpolyglutamate synthetase (DHF), encoded by Fpgs.
- 5,10-Methylenetetrahydrofolate + Nicotinamide adenine dinucleotide phosphate <-> 5,10-Methenyltetrahydrofolate + Nicotinamide adenine dinucleotide phosphate - reduced in the cytosol. Methylenetetrahydrofolate dehydrogenase (NADP) (EC 1.5.1.5), encoded by Mthfd1.
- 5,10-Methylenetetrahydrofolate + Nicotinamide adenine dinucleotide <-> 5,10-Methenyltetrahydrofolate + Nicotinamide adenine dinucleotide - reduced in the cytosol. Methylenetetrahydrofolate dehydrogenase  NAD (EC 1.5.1.15), no gene assigned.
- 5-Formyltetrahydrofolate + ATP -> ADP + 5,10-Methenyltetrahydrofolate + Phosphate in the cytosol. 5 formethyltetrahydrofolate cyclo ligase (EC 6.3.3.2), encoded by Mthfs.
- 10-formyltetrahydrofolate-[Glu](7) + H2O -> 10-formyltetrahydrofolate-[Glu](6) + L-Glutamate in the extracellular space. Gamma-glutamyl hydrolase (10FTHF7GLU), extracellular, encoded by Ggh.
- 10-formyltetrahydrofolate-[Glu](6) + H2O -> 10-formyltetrahydrofolate-[Glu](5) + L-Glutamate in the extracellular space. Gamma-glutamyl hydrolase (10FTHF6GLU), extracellular, encoded by Ggh.
- 10-formyltetrahydrofolate-[Glu](5) + 4 H2O -> 10-Formyltetrahydrofolate + 4 L-Glutamate in the extracellular space. Gamma-glutamyl hydrolase (10FTHF5GLU), extracellular, encoded by Ggh.
- 10-formyltetrahydrofolate-[Glu](7) + H2O -> 10-formyltetrahydrofolate-[Glu](6) + L-Glutamate in the lysosome. Gamma-glutamyl hydrolase (10FTHF7GLU), lysosomal, encoded by Ggh.
- 10-formyltetrahydrofolate-[Glu](6) + H2O -> 10-formyltetrahydrofolate-[Glu](5) + L-Glutamate in the lysosome. Gamma-glutamyl hydrolase (10FTHF6GLU), lysosomal, encoded by Ggh.
- 10-formyltetrahydrofolate-[Glu](5) + 4 H2O -> 10-Formyltetrahydrofolate + 4 L-Glutamate in the lysosome. Gamma-glutamyl hydrolase (10FTHF5GLU), lysosomal, encoded by Ggh.
- Heptaglutamyl folate (DHF) + H2O -> Haxglutamyl folate (DHF) + L-Glutamate in the extracellular space. Gamma-glutamyl hydrolase (7DHF), extracellular, encoded by Ggh.
- Haxglutamyl folate (DHF) + H2O -> Pentaglutamyl folate (DHF) + L-Glutamate in the extracellular space. Gamma-glutamyl hydrolase (6DHF), extracellular, encoded by Ggh.
- Pentaglutamyl folate (DHF) + 4 H2O -> 7,8-Dihydrofolate + 4 L-Glutamate in the extracellular space. Gamma-glutamyl hydrolase (5DHF), extracellular, encoded by Ggh.
- Heptaglutamyl folate (DHF) + H2O -> Haxglutamyl folate (DHF) + L-Glutamate in the lysosome. Gamma-glutamyl hydrolase (7DHF), lysosomal, encoded by Ggh.
- Haxglutamyl folate (DHF) + H2O -> Pentaglutamyl folate (DHF) + L-Glutamate in the lysosome. Gamma-glutamyl hydrolase (6DHF), lysosomal, encoded by Ggh.
- Pentaglutamyl folate (DHF) + 4 H2O -> 7,8-Dihydrofolate + 4 L-Glutamate in the lysosome. Gamma-glutamyl hydrolase (5DHF), lysosomal, encoded by Ggh.
- Heptaglutamyl folate (THF) + H2O -> Hexaglutamyl folate (THF) + L-Glutamate in the extracellular space. Gamma-glutamyl hydrolase (7THF), extracellular, encoded by Ggh.
- Hexaglutamyl folate (THF) + H2O -> Pentaglutamyl folate (THF) + L-Glutamate in the extracellular space. Gamma-glutamyl hydrolase (6THF), extracellular, encoded by Ggh.
- Pentaglutamyl folate (THF) + 4 H2O -> 4 L-Glutamate + 5,6,7,8-Tetrahydrofolate in the extracellular space. Gamma-glutamyl hydrolase (5THF), extracellular, encoded by Ggh.
- Heptaglutamyl folate (THF) + H2O -> Hexaglutamyl folate (THF) + L-Glutamate in the lysosome. Gamma-glutamyl hydrolase (7THF), lysosomal, encoded by Ggh.
- Hexaglutamyl folate (THF) + H2O -> Pentaglutamyl folate (THF) + L-Glutamate in the lysosome. Gamma-glutamyl hydrolase (6THF), lysosomal, encoded by Ggh.
- Pentaglutamyl folate (THF) + 4 H2O -> 4 L-Glutamate + 5,6,7,8-Tetrahydrofolate in the lysosome. Gamma-glutamyl hydrolase (5THF), lysosomal, encoded by Ggh.
- 5,10-Methylenetetrahydrofolate + Nicotinamide adenine dinucleotide <-> 5,10-Methenyltetrahydrofolate + Nicotinamide adenine dinucleotide - reduced in the mitochondria. Methylenetetrahydrofolate dehydrogenase (NAD), mitochondrial (EC 1.5.1.15), encoded by Mthfd2.
- H2O + 5,10-Methenyltetrahydrofolate <-> 10-Formyltetrahydrofolate + H+ in the mitochondria. Methenyltetrahydrifikate cyclohydrolase  mitochondrial (EC 3.5.4.9, 1.5.1.15), encoded by Mthfd2 or Mthfd1l or LOC100760811.
- 10-Formyltetrahydrofolate + 4 ATP + 4 L-Glutamate -> 10-formyltetrahydrofolate-[Glu](5) + 4 ADP + 4 H+ + 4 Phosphate in the mitochondria. Folylpolyglutamate synthetase (10fthf), mitochondrial, encoded by Fpgs.
- 10-formyltetrahydrofolate-[Glu](5) + ATP + L-Glutamate -> 10-formyltetrahydrofolate-[Glu](6) + ADP + H+ + Phosphate in the mitochondria. Folylpolyglutamate synthetase (10fthf), mitochondrial, encoded by Fpgs.
- 10-formyltetrahydrofolate-[Glu](6) + ATP + L-Glutamate -> 10-formyltetrahydrofolate-[Glu](7) + ADP + H+ + Phosphate in the mitochondria. Folylpolyglutamate synthetase (10fthf), mitochondrial, encoded by Fpgs.
- 5,10-Methylenetetrahydrofolate + Nicotinamide adenine dinucleotide phosphate <-> 5,10-Methenyltetrahydrofolate + Nicotinamide adenine dinucleotide phosphate - reduced in the mitochondria. Methylenetetrahydrofolate dehydrogenase  NADP   mitochondrial (EC 1.5.1.5), encoded by Mthfd1l or Mthfd2.
- H2O + 5,10-Methenyltetrahydrofolate -> 5-Formyltetrahydrofolate + H+ in the mitochondria. Tetrahydrofolate aminomethyltransferase  mitochondrial (EC 2.1.2.10), no gene assigned.
- 5-Formyltetrahydrofolate + ATP -> ADP + 5,10-Methenyltetrahydrofolate + Phosphate in the mitochondria. 5 formethyltetrahydrofolate cyclo ligase  mitochondrial (EC 6.3.3.2), no gene assigned.
- 2 H+ + 5,10-Methylenetetrahydrofolate + Nicotinamide adenine dinucleotide phosphate - reduced -> 5-Methyltetrahydrofolate + Nicotinamide adenine dinucleotide phosphate in the cytosol. 5 10 methylenetetrahydrofolatereductase  NADPH (EC 1.5.1.20), encoded by Mthfr.
- 2 H+ + 5,10-Methylenetetrahydrofolate + Nicotinamide adenine dinucleotide - reduced <-> 5-Methyltetrahydrofolate + Nicotinamide adenine dinucleotide in the cytosol. 5,10-methylenetetrahydrofolate reductase (NADH) (EC 1.5.1.20), no gene assigned.
- Folate + Nicotinamide adenine dinucleotide phosphate - reduced -> 7,8-Dihydrofolate + Nicotinamide adenine dinucleotide phosphate in the mitochondria. Dihydrofolate:NADP+ oxidoreductase One carbon pool by folate / Folate biosynthesis EC:1.5.1.3, no gene assigned.
- 4 ATP + 7,8-Dihydrofolate + 4 L-Glutamate -> Pentaglutamyl folate (DHF) + 4 ADP + 4 H+ + 4 Phosphate in the mitochondria. Folylpolyglutamate synthetase (DHF), mitochondrial, encoded by Fpgs.
- Pentaglutamyl folate (DHF) + ATP + L-Glutamate -> Haxglutamyl folate (DHF) + ADP + H+ + Phosphate in the mitochondria. Folylpolyglutamate  synthetase (DHF), mitochondrial, encoded by Fpgs.
- Haxglutamyl folate (DHF) + ATP + L-Glutamate -> Heptaglutamyl folate (DHF) + ADP + H+ + Phosphate in the mitochondria. Folylpolyglutamate synthetase (DHF), mitochondrial, encoded by Fpgs.
- 7,8-Dihydrofolate + H+ + Nicotinamide adenine dinucleotide phosphate - reduced -> Nicotinamide adenine dinucleotide phosphate + 5,6,7,8-Tetrahydrofolate in the mitochondria. Dihydrofolate reductase  mitochondrial (EC 1.5.1.3), no gene assigned.
- 4 ATP + 4 L-Glutamate + 5,6,7,8-Tetrahydrofolate -> Pentaglutamyl folate (THF) + 4 ADP + 4 H+ + 4 Phosphate in the mitochondria. Folylpolyglutamate synthetase, mitochondrial, encoded by Fpgs.
- Pentaglutamyl folate (THF) + ATP + L-Glutamate -> Hexaglutamyl folate (THF) + ADP + H+ + Phosphate in the mitochondria. Folylpolyglutamate synthetase, mitochondrial, encoded by Fpgs.
- Hexaglutamyl folate (THF) + ATP + L-Glutamate -> Heptaglutamyl folate (THF) + ADP + H+ + Phosphate in the mitochondria. Folylpolyglutamate synthetase, mitochondrial, encoded by Fpgs.
- ATP + Formate + 5,6,7,8-Tetrahydrofolate -> 10-Formyltetrahydrofolate + ADP + Phosphate in the mitochondria. Formate tetrahydrofolate ligase  mitochondrial irreversible (EC 6.3.4.3), encoded by Mthfd1l.
- Folate + Nicotinamide adenine dinucleotide phosphate - reduced -> 7,8-Dihydrofolate + Nicotinamide adenine dinucleotide phosphate in the cytosol. Folate reductase (EC 1.5.1.3), encoded by Dhfr.
- 7,8-Dihydrofolate + H+ + Nicotinamide adenine dinucleotide - reduced -> Nicotinamide adenine dinucleotide + 5,6,7,8-Tetrahydrofolate in the cytosol. Dihydrofolate reductase (NAD+) (EC 1.5.1.3), no gene assigned.
- 7,8-Dihydrofolate + Nicotinamide adenine dinucleotide <-> Folate + Nicotinamide adenine dinucleotide - reduced in the cytosol. Dihydrofolate:NAD+ oxidoreductase Folate biosynthesis EC:1.5.1.3, no gene assigned.